MNXR110788: benzpyrene,NADPH:oxygen oxidoreductase (RH-hydroxylating or -epoxidizing)

Reaction: H(+) (MNXM1) + benzo[a]pyrene (MNXM3216) + O2 (MNXM735438) + NADPH (MNXM738702) = NADP(+) (MNXM5) + Benzo[a]pyrene-7,8-oxide (MNXM7105) + H2O (WATER)
Mass and charge balanced.
Compounds:
- H(+) (MNXM1; mnx:PROTON), H, charge 1, SMILES [H+]
- benzo[a]pyrene (MNXM3216; chebi:29865), C20H12, charge 0, SMILES C1=CC2=CC3=C4C(=C2C=C1)C=CC1=C4C(=CC=C1)C=C3
- O2 (MNXM735438; chebi:15379), O2, charge 0, SMILES O=O
- NADPH (MNXM738702; chebi:57783), C21H26N7O17P3, charge -4, SMILES NC(=O)C1=CN([C@@H]2O[C@H](COP(=O)([O-])OP(=O)([O-])OC[C@H]3O[C@@H](N4C=NC5=C4N=CN=C5N)[C@H](OP(=O)([O-])[O-])[C@@H]3O)[C@@H](O)[C@H]2O)C=CC1
- NADP(+) (MNXM5; chebi:58349), C21H25N7O17P3, charge -3, SMILES NC(=O)C1=CC=C[N+]([C@@H]2O[C@H](COP(=O)([O-])OP(=O)([O-])OC[C@H]3O[C@@H](N4C=NC5=C4N=CN=C5N)[C@H](OP(=O)([O-])[O-])[C@@H]3O)[C@@H](O)[C@H]2O)=C1
- Benzo[a]pyrene-7,8-oxide (MNXM7105; chebi:34563), C20H12O, charge 0, SMILES C1=CC2=CC=C3C4=C(C=C5C=CC(=C1)C2=C53)C1OC1C=C4
- H2O (WATER; mnx:WATER), H2O, charge 0, SMILES [H]O[H]
EC numbers: 1.14.14.-; 1.14.14.1 (unspecific monooxygenase)

The same reaction in each source database:
- KEGG R07080 (benzpyrene,NADPH:oxygen oxidoreductase (RH-hydroxylating or -epoxidizing)): Benzo[a]pyrene + NADPH + Oxygen + H+ <=> Benzo[a]pyrene-7,8-oxide + NADP+ + H2O
- ModelSEED rxn04883 (Benzpyrene,NADPH:oxygen oxidoreductase (RH-hydroxylating or -epoxidizing); -epoxidizing); Benzpyrene,NADPH:oxygen oxidoreductase (RH-hydroxylating or; R07080): NADPH + O2 + H+ + Benzpyrene = H2O + NADP + Benzo[a]pyrene-7,8-oxide
- VMH HMR_6993: O2 + h + Nicotinamide adenine dinucleotide phosphate - reduced + Benzpyrene => Water + Nicotinamide adenine dinucleotide phosphate + Benzo[A]Pyrene-7,8-Oxide
